LPS lipid A biosynthesis in Aquifex aeolicus (strain VF5)

Class: Bacterial outer membrane biogenesis

Member: Bifunctional protein GlmU, gene glmU (aq_607), UniProt O66863, EC 2.7.7.23, 2.3.1.157
  alpha-D-glucosamine 1-phosphate + acetyl-CoA = N-acetyl-alpha-D-glucosamine 1-phosphate + CoA + H(+) [RHEA:13725]
  N-acetyl-alpha-D-glucosamine 1-phosphate + UTP + H(+) = UDP-N-acetyl-alpha-D-glucosamine + diphosphate [RHEA:13509]
  Cofactors: Mg(2+)
  Location: Cytoplasm
  Function: Catalyzes the last two sequential reactions in the de novo biosynthetic pathway for UDP-N-acetylglucosamine (UDP-GlcNAc). The C-terminal domain catalyzes the transfer of acetyl group from acetyl coenzyme A to glucosamine-1-phosphate (GlcN-1-P) to produce N-acetylglucosamine-1-phosphate (GlcNAc-1-P), which is converted into UDP-GlcNAc by the transfer of uridine 5-monophosphate (from uridine 5-triphosphate), a reaction catalyzed by the N-terminal domain.
  Evidence for the pathway: by sequence model
Member: Lipid-A-disaccharide synthase, gene lpxB (aq_1427), UniProt O67420, EC 2.4.1.182
  a lipid X + a UDP-2-N,3-O-bis[(3R)-3-hydroxyacyl]-alpha-D-glucosamine = a lipid A disaccharide + UDP + H(+) [RHEA:67828]
Member: UDP-3-O-acylglucosamine N-acyltransferase, gene lpxD (aq_538), UniProt O66817, EC 2.3.1.191
  a UDP-3-O-[(3R)-3-hydroxyacyl]-alpha-D-glucosamine + a (3R)-hydroxyacyl-[ACP] = a UDP-2-N,3-O-bis[(3R)-3-hydroxyacyl]-alpha-D-glucosamine + holo-[ACP] + H(+) [RHEA:53836]
  Evidence for the pathway: by sequence model
